L-arginine biosynthesis in Brucella anthropi (strain ATCC 49188 / DSM 6882 / CCUG 24695 / JCM 21032 / LMG 3331 / NBRC 15819 / NCTC 12168 / Alc 37) (Ochrobactrum anthropi)

Class: Amino-acid biosynthesis

Sub-pathway: N(2)-acetyl-L-ornithine from L-glutamate
Step 2 of 4: Acetylglutamate kinase, gene argB (Oant_1358), UniProt A6WYM1, EC 2.7.2.8
  N-acetyl-L-glutamate + ATP = N-acetyl-L-glutamyl 5-phosphate + ADP [RHEA:14629]
  Location: Cytoplasm
  Evidence for the pathway: by sequence model
Step 3 of 4: N-acetyl-gamma-glutamyl-phosphate reductase, gene argC (Oant_2500), UniProt A6X1V9, EC 1.2.1.38
  N-acetyl-L-glutamate 5-semialdehyde + phosphate + NADP(+) = N-acetyl-L-glutamyl 5-phosphate + NADPH + H(+) [RHEA:21588]
  Location: Cytoplasm
  Function: Catalyzes the NADPH-dependent reduction of N-acetyl-5-glutamyl phosphate to yield N-acetyl-L-glutamate 5-semialdehyde.
  Evidence for the pathway: by sequence model

Sub-pathway: carbamoyl phosphate from bicarbonate
Step 1 of 1: Carbamoyl phosphate synthase small chain, gene carA (Oant_1683), UniProt A6WZJ5, EC 6.3.5.5
  hydrogencarbonate + L-glutamine + 2 ATP + H2O = carbamoyl phosphate + L-glutamate + 2 ADP + phosphate + 2 H(+) [RHEA:18633]
  L-glutamine + H2O = L-glutamate + NH4(+) [RHEA:15889]
  Evidence for the pathway: by sequence model

Sub-pathway: L-arginine from L-ornithine and carbamoyl phosphate
Step 2 of 3: Argininosuccinate synthase, gene argG (Oant_0086), UniProt A6WV13, EC 6.3.4.5
  L-citrulline + L-aspartate + ATP = 2-(N(omega)-L-arginino)succinate + AMP + diphosphate + H(+) [RHEA:10932]
  Location: Cytoplasm
  Evidence for the pathway: by sequence model
Step 3 of 3: Argininosuccinate lyase, gene argH (Oant_0999), UniProt A6WXL6, EC 4.3.2.1
  2-(N(omega)-L-arginino)succinate = fumarate + L-arginine [RHEA:24020]
  Location: Cytoplasm
  Evidence for the pathway: by sequence model
